MNXR195256: very-long-chain 3-oxoacyl-CoA synthase

Reaction: decanoyl-CoA (MNXM1092836) + malonyl-CoA (MNXM1106093) + H(+) (MNXM1) = 3-oxododecanoyl-CoA (MNXM1364016) + CO2 (MNXM13) + CoA (MNXM727276)
Mass and charge balanced.
Compounds:
- decanoyl-CoA (MNXM1092836; chebi:61430), C31H50N7O17P3S, charge -4, SMILES CCCCCCCCCC(=O)SCCNC(=O)CCNC(=O)[C@H](O)C(C)(C)COP(=O)([O-])OP(=O)([O-])OC[C@H]1O[C@@H](N2C=NC3=C2N=CN=C3N)[C@H](O)[C@@H]1OP(=O)([O-])[O-]
- malonyl-CoA (MNXM1106093; chebi:57384), C24H33N7O19P3S, charge -5, SMILES CC(C)(COP(=O)([O-])OP(=O)([O-])OC[C@H]1O[C@@H](N2C=NC3=C2N=CN=C3N)[C@H](O)[C@@H]1OP(=O)([O-])[O-])[C@@H](O)C(=O)NCCC(=O)NCCSC(=O)CC(=O)[O-]
- H(+) (MNXM1; mnx:PROTON), H, charge 1, SMILES [H+]
- 3-oxododecanoyl-CoA (MNXM1364016; chebi:62615), C33H52N7O18P3S, charge -4, SMILES CCCCCCCCCC(=O)CC(=O)SCCNC(=O)CCNC(=O)[C@H](O)C(C)(C)COP(=O)([O-])OP(=O)([O-])OC[C@H]1O[C@@H](N2C=NC3=C2N=CN=C3N)[C@H](O)[C@@H]1OP(=O)([O-])[O-]
- CO2 (MNXM13; chebi:16526), CO2, charge 0, SMILES O=C=O
- CoA (MNXM727276; chebi:57287), C21H32N7O16P3S, charge -4, SMILES CC(C)(COP(=O)([O-])OP(=O)([O-])OC[C@H]1O[C@@H](N2C=NC3=C2N=CN=C3N)[C@H](O)[C@@H]1OP(=O)([O-])[O-])[C@@H](O)C(=O)NCCC(=O)NCCS
EC numbers: 2.3.1.199 (very-long-chain 3-oxoacyl-CoA synthase)

The same reaction in each source database:
- SABIO-RK 15887: Malonyl-CoA + Decanoyl-CoA = Coenzyme A + CO2 + 3-Oxododecanoyl-CoA
